Ortholog: exonuclease Mut-7
KEGG ortholog K09122
Symbol: EXD3, NBR, MUT7
EC: 3.1.-.-

Functional classification
  KEGG Orthology (KO) > Not Included in Pathway or Brite > Poorly characterized > Function unknown

Genes in model organisms
  Arabidopsis thaliana (thale cress): AT1G56310, AT5G24340
  Oryza sativa japonica (Japanese rice): 4343132
  Mycobacterium tuberculosis H37Rv: Rv0579

Cross-references
  COG: COG1656
